Curated chemical-gene interactions, Comparative Toxicogenomics Database
Organism: Bos taurus

Effects on cell and tissue processes:
- [COL2A1 protein co-treated with Freund's Adjuvant co-treated with the compound] results in increased cell population proliferation, in Synovial Membrane, Synoviocytes (PMID 29908986)
- [COL2A1 protein co-treated with the compound] results in increased collagen fibril organization, in Synovial Membrane (PMID 29935983)
- [COL2A1 protein co-treated with Freund's Adjuvant co-treated with the compound] results in increased inflammatory response, in Synovial Membrane (PMID 29908986)
- [COL2A1 protein co-treated with Freund's Adjuvant co-treated with the compound] results in increased leukocyte migration involved in inflammatory response, in Joint Capsule (PMID 29908986)
- [COL2A1 protein co-treated with the compound] results in increased leukocyte migration involved in inflammatory response, in Synovial Membrane, Neutrophils (PMID 29935983)

Compound: hydroquinone (MeSH C031927)
